Vancomycin resistance Action Pathway (vanG operon) (PW292446)

Organism: Enterococcus faecalis
Category: Drug Action

Description
The VanG-type vancomycin resistance pathway enables enterococcal bacteria to resist the action of the glycopeptide antibiotic vancomycin. This pathway involves a series of genes organized in an the VanG operon, which encodes enzymes and regulatory proteins that alter the bacterial cell wall, making it resistant to vancomycin. The operon is made up of 8 genes which can be divided into regulatory (vanU, vanR and vanS), resistance (vanG, vanT and vanXY) and accessory(vanY and vanW). The vanR gene is a response regulator that is part of a two-component regulatory system and activates transcription once phosphorylated by histidine kinase that is encoded by vanS, after detecting vancomycin. Similar to vanR, vanU encodes for a transcriptional activator though not the primary activator. vanG gene encodes a D-Ala-D-Ser ligase, which synthesizes D-Ala-D-Ser (D-alanine-D-serine) dipeptides instead of the usual D-Ala-D-Ala in the peptidoglycan precursor, which has reduced affinity for vancomycin and is added to UDP-MurNAc-tripeptide.vanXY gene encodes a bifunctional D,D-dipeptidase and D,D-carboxypeptidase that hydrolyzes any remaining D-Ala-D-Ala dipeptides and removes D-alanine from peptidoglycan precursors (UDP-MurNAc-pentapeptide[d-Ala]), ensuring that only D-Ala-D-Ser is incorporated into the cell wall. The accessory gene vanY, encodes a D,D-carboxypeptidase that, ensures that only D-Ala-D-Lac is used in cell wall synthesis by eliminating the terminal D-alanine residue from peptidoglycan precursorswhile vanW's function is unknown. Lastly, VanT encodes a serine racemase that is membrane-bound and supplies d-Ser for the synthesis pathway.

Proteins
Histidine kinase; Transcriptional regulator; DNA-directed RNA polymerase subunit beta'; DNA-directed RNA polymerase subunit beta; DNA-directed RNA polymerase subunit omega; DNA-directed RNA polymerase subunit alpha; D-alanine--D-alanine ligase; D-alanyl-D-alanine dipeptidase; RpoA

Genes in the diagram
rpoC, rpoB, rpoZ, rpoA, vanE, vanX

Compounds and other labels in the diagram
Phosphate; Promoter; transcriptional regulator